Curated chemical-gene interactions, Comparative Toxicogenomics Database
Organism: Rattus norvegicus

The compound results in decreased expression of mRNA:
- Andpro, Cyp21a1, Igf1, Il6, P22k15, Pbsn, Sbp, Scgb1d2, Scgb1d4, Scgb2a1, Srd5a1 (PMID 15084515)
- Cat (PMID 26900785)

The compound results in increased expression of mRNA:
- Ccs, Cygb, Gpx1, Gstp1, Selenos, Sod1, Sod2 (PMID 38444079)
- Hmox1, Nfe2l2 (PMID 27102619)
- Bcl2 (PMID 26900785)

The compound results in increased expression of protein:
- Creb1, Mapk1, Ntrk2 (PMID 32153214)
- Hmox1, Nfe2l2 (PMID 19551842)

The compound results in increased activity of protein:
- Cat (PMID 20074268)

Interactions in context:
- the compound inhibits the reaction [bisphenol A results in decreased activity of ACE protein] (PMID 32153214)
- the compound inhibits the reaction [manganese chloride results in increased activity of ACHE protein] (PMID 22192907)
- the compound inhibits the reaction [Sodium Glutamate results in increased activity of ACHE protein] (PMID 26900785)
- the compound inhibits the reaction [Mercuric Chloride results in decreased activity of ALAD protein] (PMID 17516994)
- the compound inhibits the reaction [Oxaliplatin results in increased expression of ATF6 mRNA] (PMID 32544411)
- [Glucose co-treated with the compound] results in increased expression of ATG5 mRNA (PMID 38444079)
- the compound inhibits the reaction [Benzo(a)pyrene results in increased expression of BAX mRNA] (PMID 31568845)
- the compound inhibits the reaction [Benzo(a)pyrene results in increased expression of BAX protein] (PMID 31568845)
- the compound inhibits the reaction [bisphenol A results in increased expression of BAX mRNA] (PMID 32153214)
- the compound inhibits the reaction [Sodium Fluoride results in increased expression of BAX mRNA] (PMID 27871895)
- the compound inhibits the reaction [Sodium Glutamate results in increased expression of BAX mRNA] (PMID 26900785)
- the compound inhibits the reaction [Sodium Glutamate results in increased activity of BCHE protein] (PMID 26900785)
- [Glucose co-treated with the compound] results in increased expression of BCL2 mRNA (PMID 38444079)
- the compound inhibits the reaction [Benzo(a)pyrene results in decreased expression of BCL2 mRNA] (PMID 31568845)
- the compound inhibits the reaction [Benzo(a)pyrene results in decreased expression of BCL2 protein] (PMID 31568845)
- the compound inhibits the reaction [bisphenol A results in decreased expression of BCL2 mRNA] (PMID 32153214)
- the compound inhibits the reaction [[Methylnitronitrosoguanidine co-treated with Sodium Chloride] results in increased expression of BCL2 protein] (PMID 16030430)
- the compound inhibits the reaction [Sodium Fluoride results in decreased expression of BCL2 mRNA] (PMID 27871895)
- the compound inhibits the reaction [Sodium Glutamate results in decreased expression of BCL2 mRNA] (PMID 26900785)
- [S-allylcysteine co-treated with the compound] inhibits the reaction [[Methylnitronitrosoguanidine co-treated with Sodium Chloride] results in increased expression of BCL2 protein] (PMID 16030430)
- the compound inhibits the reaction [bisphenol A results in decreased expression of BDNF protein] (PMID 32153214)
- the compound inhibits the reaction [Oxaliplatin results in decreased expression of BDNF protein] (PMID 32544411)
- [Glucose co-treated with the compound] results in increased expression of BECN1 mRNA (PMID 38444079)
- the compound inhibits the reaction [Chlorodiphenyl (54% Chlorine) results in increased expression of CALCA protein] (PMID 33592256)
- [Glucose co-treated with the compound] results in increased expression of CASP3 mRNA (PMID 38444079)
- the compound inhibits the reaction [Atrazine results in increased expression of CASP3 mRNA] (PMID 27102619)
- the compound inhibits the reaction [Benzo(a)pyrene results in increased cleavage of CASP3 protein] (PMID 31568845)
- the compound inhibits the reaction [bisphenol A results in increased activity of CASP3 protein] (PMID 32153214)
- the compound inhibits the reaction [Oxaliplatin results in increased expression of CASP3 protein] (PMID 32544411)
- the compound inhibits the reaction [Sodium Fluoride results in increased activity of CASP3 protein] (PMID 27871895)
- the compound inhibits the reaction [Sodium Fluoride results in increased expression of CASP3 mRNA] (PMID 27871895)
- [S-allylcysteine co-treated with the compound] inhibits the reaction [[Methylnitronitrosoguanidine co-treated with Sodium Chloride] results in decreased expression of CASP3 protein] (PMID 16030430)
- [Glucose co-treated with the compound] results in increased expression of CASP8 mRNA (PMID 38444079)
- the compound inhibits the reaction [[Methylnitronitrosoguanidine co-treated with Sodium Chloride] results in decreased expression of CASP8 protein] (PMID 16030430)
- [S-allylcysteine co-treated with the compound] inhibits the reaction [[Methylnitronitrosoguanidine co-treated with Sodium Chloride] results in decreased expression of CASP8 protein] (PMID 16030430)
- [Glucose co-treated with the compound] results in increased expression of CASP9 mRNA (PMID 38444079)
- the compound inhibits the reaction [Sodium Fluoride results in increased expression of CASP9 mRNA] (PMID 27871895)
- the compound affects the reaction [Doxorubicin affects the activity of CAT protein] (PMID 16325981)
- the compound inhibits the reaction [Atrazine results in decreased activity of CAT protein] (PMID 27102619)
- the compound inhibits the reaction [Benzo(a)pyrene results in decreased activity of CAT protein] (PMID 31568845)
- the compound inhibits the reaction [Cadmium Chloride results in increased activity of CAT protein] (PMID 17873360)
- the compound inhibits the reaction [Mercuric Chloride results in increased activity of CAT protein] (PMID 17516994)
- the compound inhibits the reaction [Oxaliplatin results in decreased activity of CAT protein] (PMID 32544411)
- the compound inhibits the reaction [Sodium Glutamate results in increased activity of CAT protein] (PMID 26900785)
- the compound inhibits the reaction [Sodium Glutamate results in increased expression of CAT mRNA] (PMID 26900785)
- the compound inhibits the reaction [[Dietary Fats co-treated with Diethylnitrosamine] results in increased expression of CCND1 protein] (PMID 19551842)
- [Glucose co-treated with the compound] results in increased expression of CCS mRNA (PMID 38444079)
- the compound inhibits the reaction [Sodium Glutamate results in increased activity of CKB protein] (PMID 26900785)
- the compound inhibits the reaction [bisphenol A results in decreased expression of CREB1 protein] (PMID 32153214)
- the compound inhibits the reaction [Chlorodiphenyl (54% Chlorine) results in decreased expression of CYP11A1 protein] (PMID 19071209)
- the compound inhibits the reaction [Oxaliplatin results in increased expression of EIF2AK3 mRNA] (PMID 32544411)
- the compound inhibits the reaction [Oxaliplatin results in increased expression of ERN1 mRNA] (PMID 32544411)
- the compound inhibits the reaction [Oxaliplatin results in increased expression of GFAP protein] (PMID 32544411)
- the compound inhibits the reaction [Benzo(a)pyrene results in decreased expression of GJA1 protein] (PMID 31568845)
- [Glucose co-treated with the compound] results in increased expression of GPX1 mRNA (PMID 38444079)
- [Glucose co-treated with the compound] results in increased expression of GSTP1 mRNA (PMID 38444079)
- the compound promotes the reaction [Atrazine results in increased expression of HMOX1 mRNA] (PMID 27102619)
- the compound inhibits the reaction [Chlorodiphenyl (54% Chlorine) results in decreased activity of HSD3B1 protein] (PMID 19071209)
- the compound inhibits the reaction [decamethrin results in increased expression of HSPA4 mRNA] (PMID 23076637)
- the compound inhibits the reaction [Oxaliplatin results in increased expression of HSPA5 mRNA] (PMID 32544411)
- [Glucose co-treated with the compound] results in increased expression of MAP1LC3B mRNA (PMID 38444079)
- the compound inhibits the reaction [bisphenol A results in decreased expression of MAPK1 protein] (PMID 32153214)
- the compound inhibits the reaction [[Dietary Fats co-treated with Diethylnitrosamine] results in increased phosphorylation of MAPK1 protein] (PMID 19551842)
- the compound inhibits the reaction [Oxaliplatin results in increased expression of MAPK14 protein] (PMID 32544411)
- the compound inhibits the reaction [Chlorodiphenyl (54% Chlorine) results in increased expression of MKI67 protein] (PMID 33592256)
- the compound promotes the reaction [Atrazine results in increased expression of NFE2L2 mRNA] (PMID 27102619)
- the compound inhibits the reaction [Atrazine results in increased expression of NFKB1 mRNA] (PMID 27102619)
- the compound inhibits the reaction [bisphenol A results in decreased expression of NTRK2 protein] (PMID 32153214)
- the compound inhibits the reaction [decamethrin results in increased activity of PARP1 protein] (PMID 23076637)
- the compound inhibits the reaction [[Diethylnitrosamine co-treated with Dietary Fats] results in increased expression of PCNA protein] (PMID 19551842)
- the compound inhibits the reaction [Atrazine results in increased secretion of POMC protein modified form] (PMID 27102619)
- [Glucose co-treated with the compound] results in increased expression of RIPK1 mRNA (PMID 38444079)
- [Glucose co-treated with the compound] results in increased expression of RIPK3 mRNA (PMID 38444079)
- [Glucose co-treated with the compound] results in increased expression of SOD1 mRNA (PMID 38444079)
- [Glucose co-treated with the compound] results in increased expression of SOD2 mRNA (PMID 38444079)
- [Glucose co-treated with the compound] results in increased expression of SQSTM1 mRNA (PMID 38444079)
- the compound inhibits the reaction [Chlorodiphenyl (54% Chlorine) results in decreased expression of STAR protein] (PMID 19071209)
- the compound inhibits the reaction [decamethrin results in decreased expression of STAR mRNA] (PMID 23076637)
- [the compound co-treated with Diethylnitrosamine] results in increased expression of TNF mRNA (PMID 19551842)
- the compound inhibits the reaction [Oxaliplatin results in increased expression of TNF protein] (PMID 32544411)
- the compound inhibits the reaction [Chlorodiphenyl (54% Chlorine) results in increased expression of TSHB protein] (PMID 33592256)
- the compound inhibits the reaction [Chlorodiphenyl (54% Chlorine) results in increased expression of VEGFA protein] (PMID 33592256)

Effects on cell and tissue processes:
- the compound inhibits the reaction [Chlorodiphenyl (54% Chlorine) results in decreased basement membrane organization], in Thyroid Gland (PMID 33592256)
- the compound inhibits the reaction [Chlorodiphenyl (54% Chlorine) results in increased collagen fibril organization], in Thyroid Gland (PMID 33592256)
- the compound inhibits the reaction [Sodium Glutamate results in increased creatine kinase activity], in Serum (PMID 26900785)
- the compound inhibits the reaction [Glucose results in increased DNA catabolic process, endonucleolytic], in Kidney, Epithelial Cells, Cell Line (PMID 38444079)
- the compound inhibits the reaction [Benzo(a)pyrene results in decreased gap junction channel activity], in Sertoli Cells, Cells, Cultured (PMID 31568845)
- the compound inhibits the reaction [[Sodium Glutamate results in decreased glutathione biosynthetic process] which results in decreased abundance of Glutathione], in Brain (PMID 26900785)
- the compound inhibits the reaction [Atrazine affects glutathione metabolic process], in Adrenal Cortex (PMID 27102619)
- the compound inhibits the reaction [[Atrazine affects glutathione metabolic process] which results in decreased abundance of Glutathione], in Adrenal Cortex (PMID 27102619)
- the compound inhibits the reaction [Benzo(a)pyrene results in increased glutathione metabolic process], in Testis (PMID 31568845)
- the compound inhibits the reaction [[Benzo(a)pyrene results in increased glutathione metabolic process] which results in decreased abundance of Glutathione], in Testis (PMID 31568845)
- the compound inhibits the reaction [[bisphenol A affects glutathione metabolic process] which results in decreased abundance of Glutathione], in Hippocampus (PMID 32153214)
- the compound inhibits the reaction [[Oxaliplatin affects glutathione metabolic process] which results in decreased abundance of Glutathione], in Brain (PMID 32544411)
- the compound inhibits the reaction [Mercuric Chloride results in increased glutathione peroxidase activity], in Kidney (PMID 17516994)
- the compound inhibits the reaction [Oxaliplatin results in decreased glutathione peroxidase activity], in Brain (PMID 32544411)
- the compound inhibits the reaction [Sodium Glutamate results in increased glutathione peroxidase activity], in Brain (PMID 26900785)
- the compound inhibits the reaction [Sodium Glutamate results in increased lactate dehydrogenase activity], in Serum (PMID 26900785)
- the compound inhibits the reaction [bisphenol A results in decreased learning], in Brain (PMID 32153214)
- the compound inhibits the reaction [[Chlorodiphenyl (54% Chlorine) affects lipid catabolic process] which results in increased abundance of Malondialdehyde], in Thyroid Gland (PMID 33592256)
- the compound inhibits the reaction [Mercuric Chloride results in increased lipid catabolic process], in Kidney (PMID 17516994)
- the compound inhibits the reaction [[Oxaliplatin affects lipid catabolic process] which results in increased abundance of Malondialdehyde], in Brain (PMID 32544411)
- the compound inhibits the reaction [Sodium Fluoride results in increased lipid catabolic process], in Incisor (PMID 27871895)
- the compound inhibits the reaction [[Sodium Glutamate results in increased lipid catabolic process] which results in increased abundance of Malondialdehyde], in Brain (PMID 26900785)
- the compound inhibits the reaction [Atrazine results in increased lipid oxidation], in Adrenal Cortex (PMID 27102619)
- the compound inhibits the reaction [[Atrazine results in increased lipid oxidation] which results in increased abundance of Malondialdehyde], in Adrenal Cortex (PMID 27102619)
- the compound inhibits the reaction [Benzo(a)pyrene results in increased lipid oxidation], in Testis (PMID 31568845)
- the compound inhibits the reaction [[Benzo(a)pyrene results in increased lipid oxidation] which results in increased abundance of Malondialdehyde], in Testis (PMID 31568845)
- the compound inhibits the reaction [[Benzo(a)pyrene results in increased lipid oxidation] which results in increased abundance of Thiobarbituric Acid Reactive Substances], in Testis (PMID 31568845)
- the compound inhibits the reaction [bisphenol A results in decreased memory], in Brain (PMID 32153214)
- the compound inhibits the reaction [bisphenol A results in increased negative regulation of cellular response to oxidative stress], in Hippocampus (PMID 32153214)
- the compound inhibits the reaction [Benzo(a)pyrene results in increased negative regulation of flagellated sperm motility], in Epididymis (PMID 31568845)
- the compound inhibits the reaction [Benzo(a)pyrene results in increased negative regulation of glutathione peroxidase activity], in Testis (PMID 31568845)
- the compound inhibits the reaction [Benzo(a)pyrene results in increased negative regulation of superoxide dismutase activity], in Testis (PMID 31568845)
- the compound inhibits the reaction [Benzo(a)pyrene results in increased negative regulation of testosterone biosynthetic process], in Testis (PMID 31568845)
- the compound inhibits the reaction [Benzo(a)pyrene results in increased negative regulation of testosterone secretion], in Serum (PMID 31568845)
- the compound inhibits the reaction [Atrazine results in increased positive regulation of apoptotic DNA fragmentation], in Adrenal Cortex (PMID 27102619)
- the compound inhibits the reaction [Benzo(a)pyrene results in increased positive regulation of apoptotic process], in Sertoli Cells, Cells, Cultured (PMID 31568845)
- the compound inhibits the reaction [Atrazine results in decreased positive regulation of corticosterone secretion], in Plasma (PMID 27102619)
- the compound inhibits the reaction [Benzo(a)pyrene results in increased positive regulation of cytosolic calcium ion concentration], in Sertoli Cells, Cells, Cultured (PMID 31568845)
- the compound inhibits the reaction [Atrazine results in decreased positive regulation of glutathione peroxidase activity], in Adrenal Cortex (PMID 27102619)
- the compound inhibits the reaction [Atrazine results in decreased positive regulation of multicellular organism growth] (PMID 27102619)
- the compound inhibits the reaction [Atrazine results in increased positive regulation of organ growth], in Adrenal Cortex (PMID 27102619)
- the compound inhibits the reaction [Benzo(a)pyrene results in increased positive regulation of reactive oxygen species biosynthetic process], in Testis (PMID 31568845)
- the compound inhibits the reaction [Benzo(a)pyrene results in increased positive regulation of release of cytochrome c from mitochondria], in Testis, Germ Cells (PMID 31568845)
- the compound inhibits the reaction [Atrazine results in decreased positive regulation of superoxide dismutase activity], in Adrenal Cortex (PMID 27102619)
- the compound inhibits the reaction [Sodium Fluoride results in increased reactive oxygen species biosynthetic process], in Incisor (PMID 27871895)
- the compound inhibits the reaction [Benzo(a)pyrene results in decreased spermatogenesis], in Epididymis (PMID 31568845)
- the compound inhibits the reaction [Mercuric Chloride results in decreased superoxide dismutase activity], in Kidney (PMID 17516994)
- the compound inhibits the reaction [Oxaliplatin results in decreased superoxide dismutase activity], in Brain (PMID 32544411)
- the compound inhibits the reaction [Sodium Glutamate results in increased superoxide dismutase activity], in Brain (PMID 26900785)
- the compound inhibits the reaction [[Chlorodiphenyl (54% Chlorine) affects thyroid hormone metabolic process] which results in decreased abundance of Thyroxine], in Serum (PMID 33592256)
- the compound inhibits the reaction [Chlorodiphenyl (54% Chlorine) results in increased vacuole organization], in Thyroid Gland (PMID 33592256)
- the compound affects xenobiotic metabolic process, in Plasma (PMID 39396719)
- the compound affects xenobiotic metabolic process, in Microsomes, Liver (PMID 39396719)
- [the compound affects xenobiotic metabolic process] which results in decreased metabolism of ponatinib, in Plasma (PMID 39396719)
- [the compound affects xenobiotic metabolic process] which results in decreased metabolism of ponatinib, in Microsomes, Liver (PMID 39396719)

Compound: Lycopene (MeSH D000077276)
